# aminopyrrolnitrin oxygenase
KEGG ortholog K19982
Symbol: prnD
EC: 1.14.13.-

Reactions catalysed:
- Aminopyrrolnitrin + 2 NADPH + 2 Oxygen + 2 H+ <=> Pyrrolnitrin + 2 NADP+ + 2 H2O (R11107)

Pathways:
- Staurosporine biosynthesis (map00404)
- Metabolic pathways (map01100)
- Biosynthesis of secondary metabolites (map01110)

Modules:
- Pyrrolnitrin biosynthesis, tryptophan => pyrrolnitrin (M00790)

Cross-references:
- COG: COG4638

References:
- Lee J et al. Reconstitution and characterization of aminopyrrolnitrin oxygenase, a Rieske N-oxygenase that catalyzes unusual arylamine oxidation. J Biol Chem 280:36719-27 (2005) doi:10.1074/jbc.M505334200
